L-kynurenine degradation in Xanthomonas campestris pv. campestris (strain ATCC 33913 / DSM 3586 / NCPPB 528 / LMG 568 / P 25)

Class: Amino-acid degradation

Sub-pathway: L-alanine and anthranilate from L-kynurenine
Step 1 of 1: Kynureninase, gene kynU (XCC1553), UniProt Q8PAD2, EC 3.7.1.3
  L-kynurenine + H2O = anthranilate + L-alanine + H(+) [RHEA:16813]
  3-hydroxy-L-kynurenine + H2O = 3-hydroxyanthranilate + L-alanine + H(+) [RHEA:25143]
  Cofactors: pyridoxal 5'-phosphate
  Function: Catalyzes the cleavage of L-kynurenine (L-Kyn) and L-3-hydroxykynurenine (L-3OHKyn) into anthranilic acid (AA) and 3-hydroxyanthranilic acid (3-OHAA), respectively.
  Evidence for the pathway: by sequence model
